Ortholog: Bardet-Biedl syndrome 10 protein
KEGG ortholog K19401
Symbol: BBS10

[Diseases]
  Bardet-Biedl syndrome (H00418)

[Functional classification]
  KEGG Orthology (KO) > Brite Hierarchies > Protein families: signaling and cellular processes > Cilium and associated proteins
  Cilium and associated proteins > Primary cilia and associated proteins > BBS-CCT complex

[Genes in model organisms]
  Homo sapiens (human): BBS10
  Mus musculus (house mouse): Bbs10
  Rattus norvegicus (rat): Bbs10
  Danio rerio (zebrafish): bbs10

[References]
  Marion V et al. Transient ciliogenesis involving Bardet-Biedl syndrome proteins is a fundamental characteristic of adipogenic differentiation. Proc Natl Acad Sci U S A 106:1820-5 (2009) PMID:19190184
  Seo S et al. BBS6, BBS10, and BBS12 form a complex with CCT/TRiC family chaperonins and mediate BBSome assembly. Proc Natl Acad Sci U S A 107:1488-93 (2010) PMID:20080638
